Curated model of A. baumannii ATCC 19606 (BioModels MODEL2406250008): Pentose phosphate pathway; rn00710 Carbon fixation in photosynthetic organisms; rn01100 Metabolic pathways; rn01110 Biosynthesis of secondary metabolites; rn01120 Microbial metabolism in diverse environments; rn01200 Carbon metabolism; rn01230 Biosynthesis of amino acids
Organism: Acinetobacter baumannii ATCC 19606 = CIP 70.34 = JCM 6841
2 reactions and 4 genes.

1. D-Ribose-5-phosphate aldose-ketose-isomerase (R01056), EC 5.3.1.6
   D-Ribulose 5-phosphate ⇌ D-Ribose 5-phosphate  (cytoplasm)
   Genes: PROKKA_02717

2. sedoheptulose-7-phosphate:D-glyceraldehyde-3-phosphate glycolaldehyde transferase (R01641), EC 2.2.1.1
   D-Ribose 5-phosphate + D-Xylulose 5-phosphate ⇌ D-Glyceraldehyde 3-phosphate + Sedoheptulose 7-phosphate  (cytoplasm)
   Genes: PROKKA_03138 or (PROKKA_00233 and PROKKA_00232)

Genes: PROKKA_02717, PROKKA_03138, PROKKA_00233, PROKKA_00232